Kcnq2, Kcnq3 mouse PMID:19453707
Organism: Mus musculus
Type: Gene Ontology causal activity model
Gene products: Kcnq2, Kcnq3

Activities:
1. activity of Kcnq2 [mutant phenotype: PMID 19453707]
   is causally upstream of or within substantia propria of cornea development [mutant phenotype: PMID 19453707]

2. activity of Kcnq3 [mutant phenotype: PMID 19453707]
   is causally upstream of or within substantia propria of cornea development [mutant phenotype: PMID 19453707]

3. activity of Kcnq2 [mutant phenotype: PMID 19453707]
   is causally upstream of or within psychomotor behavior [mutant phenotype: PMID 19453707]

4. activity of Kcnq2 [mutant phenotype: PMID 19453707]
   is causally upstream of or within motor behavior [mutant phenotype: PMID 19453707]

5. activity of Kcnq3 [mutant phenotype: PMID 19453707]
   is causally upstream of or within psychomotor behavior [mutant phenotype: PMID 19453707]